fz
Organism: Drosophila melanogaster
Protein name: Frizzled

Ligands in cell-cell communication lists:
- Wnt10: listed by FlyPhoneDB, FlyPhoneDB2; WNT signaling pathway; high rank; annotation
- Wnt2 (Protein Wnt-2): listed by FlyPhoneDB, FlyPhoneDB2; WNT signaling pathway; high rank; annotation
- Wnt4 (Protein Wnt-4): listed by FlyPhoneDB, FlyPhoneDB2; WNT signaling pathway; high rank; annotation
- Wnt5 (Protein Wnt-5): listed by FlyPhoneDB, FlyPhoneDB2; WNT signaling pathway; high rank; annotation
- Wnt6: listed by FlyPhoneDB, FlyPhoneDB2; WNT signaling pathway; high rank; annotation
- wg (Protein wingless): listed by FlyPhoneDB, FlyPhoneDB2; WNT signaling pathway; high rank; annotation
- fz3 (Frizzled-3): listed by FlyPhoneDB2; other; moderate rank; prediction
- wntD (Wnt inhibitor of Dorsal protein): listed by FlyPhoneDB2; other; moderate rank; prediction